Nhp2: innate immunity interactions
Curated in InnateDB. Organism: Mus musculus.

Stat4 interacts with Nhp2 (transcriptional regulation; Nhp2 dna). chromatin immunoprecipitation array, CD4-positive helper T cell, PMID 19710469